DNASE1L2
Organism: Homo sapiens
Identifier: Q92874
Protein name: Deoxyribonuclease-1-like 2

Regulation collected from pathway and interaction resources:
- Binding partners, no direction known: ABL1 [DOMINO, SPIKE; PMID 17474147]; FYN [DOMINO, SPIKE; PMID 17474147]

Intercellular roles and location: ecm, extracellular, intracellular, secreted